Reaction: a 3-(omega-methylsulfanyl)alkylmalate = a 2-(omega-methylsulfanyl)alkylmaleate + H2O
Not balanced or not checked.
Compounds:
- a 3-(omega-methylsulfanyl)alkylmalate (MNXM1088833; rheaP:12825)
- a 2-(omega-methylsulfanyl)alkylmaleate (MNXM1088834; rheaP:12826)
- H2O (WATER; mnx:WATER), H2O, charge 0, SMILES [H]O[H]

The same reaction in each source database:
- Rhea: a 3-(omega-methylsulfanyl)alkylmalate = a 2-(omega-methylsulfanyl)alkylmaleate + H2O

Names: 2-(omega-methylthio)alkylmalate dehydratase
EC numbers: 4.2.1.170 (2-(omega-methylthio)alkylmalate dehydratase)
Source identifiers: Rhea 50636
MetaNetX MNXR169540
